MNXR104051: RN0023

Reaction: 9,10-Dihydroxybenzo[a]pyrene (MNXM10462) = Benzo[a]pyrene-9,10-oxide (MNXM7106) + H2O (WATER)
Not balanced or not checked.
Compounds:
- 9,10-Dihydroxybenzo[a]pyrene (MNXM10462; chebi:81629), C20H12O2, charge 0, SMILES OC1=C(O)C2=C(C=C1)C=C1C=CC3=CC=CC4=CC=C2C1=C34
- Benzo[a]pyrene-9,10-oxide (MNXM7106; chebi:34564), C20H12O, charge 0, SMILES C1=CC2=CC=C3C4=C2C(=C1)C=CC4=CC1=C3C2OC2C=C1
- H2O (WATER; mnx:WATER), H2O, charge 0, SMILES [H]O[H]

The same reaction in each source database:
- BiGG RN0023C (RN0023): Benzo[a]pyrene-9,10-diol = H2O H2O + Benzo[a]pyrene-9,10-oxide
- BiGG RN0023R (RN0023): 2 H+ + Benzo[a]pyrene-9,10-diol = H2O H2O + Benzo[a]pyrene-9,10-oxide
- BiGG RN0023X (RN0023): 2 H+ + Benzo[a]pyrene-9,10-diol = H2O H2O + Benzo[a]pyrene-9,10-oxide
- VMH RN0023C: Water + Benzo[a]pyrene-9,10-oxide => 2 h + Benzo[A]Pyrene-9,10-Diol
- VMH RN0023R: Water + Benzo[a]pyrene-9,10-oxide => 2 h + Benzo[A]Pyrene-9,10-Diol
- VMH RN0023X: Water + Benzo[a]pyrene-9,10-oxide => 2 h + Benzo[A]Pyrene-9,10-Diol
